Reaction catalysed:
- [N-(6-aminohexanoyl)]n + H2O = [N-(6-aminohexanoyl)]n-x + [N-(6-aminohexanoyl)]x
Pathways recorded on its proteins:
- Xenobiotic degradation; nylon-6 oligomer degradation (3)

Swiss-Prot proteins (3 in 3 organisms):
- Agromyces sp. (strain KY5R): nylC (Q1EPR5)
- Kocuria sp. (strain KY2): nylC (Q1EPR4)
- Paenarthrobacter ureafaciens: nylC (Q79F77)

This is EC 3.5.1.117, 6-aminohexanoate-oligomer endohydrolase.
Other names: 6-aminohexanoate oligomer hydrolase; endo-type 6-aminohexanoate oligomer hydrolase; nylon-6 hydrolase; nylon hydrolase; nylon-oligomer hydrolase
Class: Hydrolases (EC 3.-.-.-) > Acting on carbon-nitrogen bonds, other than peptide bonds (EC 3.5.-.-) > In linear amides (EC 3.5.1.-)
Comments:
- The enzyme is involved in degradation of nylon-6 oligomers.
- It degrades linear or cyclic oligomers of poly(6-aminohexanoate) with a degree of polymerization greater than three (n > 3) by endo-type cleavage, to oligomers of a length of two or more (2 <= x < n).
- It shows negligible activity with N-(6-aminohexanoyl)-6-aminohexanoate (cf. EC 3.5.1.46) or with 1,8-diazacyclotetradecane-2,9-dione (cf. EC 3.5.2.12).
